# Oto-Palato-digital syndrome type 1
Organism: Homo sapiens
Source: DisGeNet, disease

Members (2):
- FLNA, OFD1